dalcochinin biosynthesis (MetaCyc pathway; reactions matched in BKMS-react)

1. unknown isoflavone = dalcochinin-8'-O-beta-glucoside
   enzyme: no enzyme assigned
   note: natural substrates
   ids: MetaCyc RXN-9165
2. dalcochinin-8'-O-beta-glucoside + H2O = dalcochinin + D-glucopyranose
   enzyme:  (EC 3.2.1)
   note: natural substrates
   ids: MetaCyc RXN-9162
Gene names in square brackets are Swiss-Prot proteins with that EC number.